OptFlux repository model iOG654: Streptomycin biosynthesis
Organism: Natronomonas pharaonis
1 reaction.
The model file names no subsystems; reactions are grouped by the subsystem or pathway that their identifiers have in BiGG, VMH, KEGG or MetaCyc, so a group may be only a fragment of its pathway.

1. 2.7.7.24 (R02328)
   dTTP + D-Glucose 1-phosphate <-> Pyrophosphate + dTDPglucose  (intracellular)